Drug: Potravitug (USAN)
KEGG drug D12984

[Properties]
Formula: C6524H10056N1736O2012S38
Exact mass: 146128.7319
Mol weight: 146218.61
Type: Peptide Monoclonal antibody
Sequence: (Heavy chain) QVQLQQWGAG LLKPSETLSL TCAVYRGSFS AYYWTWFRQP PGKGLEWIGE INHRGYTNYN PSLRGRVSIS VDTSKKQFSL KLRSVNAADT AVYYCATLRS TSGWHDYFDY WGQGTLVTVS SASTKGPSVF PLAPSSKSTS GGTAALGCLV KDYFPEPVTV SWNSGALTSG VHTFPAVLQS SGLYSLSSVV TVPSSSLGTQ TYICNVNHKP SNTKVDKKVE PKSCDKTHTC PPCPAPELLG GPSVFLFPPK PKDTLMISRT PEVTCVVVDV SHEDPEVKFN WYVDGVEVHN AKTKPREEQY NSTYRVVSVL TVLHQDWLNG KEYKCKVSNK ALPAPIEKTI SKAKGQPREP QVYTLPPSRE EMTKNQVSLT CLVKGFYPSD IAVEWESNGQ PENNYKTTPP VLDSDGSFFL YSKLTVDKSR WQQGNVFSCS VMHEALHNHY TQKSLSLSPG K (Light chain) EIVLTQSPGT LSLSPGERAT LSCRASQSVS SSYLAWYQQT PGQAPRLLIY GASSRATGIP DRFSGSGSGT DFTLTISRLE PEDFVVYFCL QYGSSPLTFG PGTKVDIKRT VAAPSVFIFP PSDEQLKSGT ASVVCLLNNF YPREAKVQWK VDNALQSGNS QESVTEQDSK DSTYSLSSTL TLSKADYEKH KVYACEVTHQ GLSSPVTKSF NRGEC (Disulfide bridge: H22-H95, H148-H204, H224-L215, H230-H'230, H233-H'233, H265-H325, H371-H429, H'22-H'95, H'148-H'204, H'224-L'215, H'265-H'325, H'371-H'429, L23-L89, L135-L195, L'23-L'89, L'135-L'195)

[Efficacy]
Antiviral

[Targets]
Betapolyomavirus hominis major capsid protein VP1

[Cross-references]
CAS: 2923558-06-7
PubChem: 504099500
